Biosynthetic pathway proposed for DIP (adapted from reference )
Osmoadaptation in Archaea. Deana D. Martin, et al. Appl Environ Microbiol. 1999 May;65(5):1815-1825. PMC91261, F3

Possible Homo sapiens genes, matched automatically to the figure's text: CUX1, SLC25A1, SPANXC, OFCC1
